# [methyl-Co(III) methylamine-specific corrinoid protein]---coenzyme M methyltransferase
EC 2.1.1.247
Class: Transferases > Transferring one-carbon groups > Methyltransferases
Systematic name: methylated monomethylamine-specific corrinoid protein:CoM methyltransferase
Also called: methyltransferase 2 (ambiguous); MT2 (ambiguous); MT2-A; mtbA (gene name); [methyl-Co(III) methylamine-specific corrinoid protein]:coenzyme M methyltransferase

Reaction:
* a [methyl-Co(III) methylamine-specific corrinoid protein] + CoM = methyl-CoM + a [Co(I) methylamine-specific corrinoid protein]

Reactions in KEGG:
* Coenzyme M + Methyl-Co(III) corrinoid protein <=> 2-(Methylthio)ethanesulfonate + Co(I) corrinoid protein (R10000)
* Trimethylamine + Coenzyme M <=> 2-(Methylthio)ethanesulfonate + Dimethylamine (R09124)
* Methylamine + Coenzyme M <=> Ammonia + 2-(Methylthio)ethanesulfonate (R09998)
* Dimethylamine + Coenzyme M <=> 2-(Methylthio)ethanesulfonate + Methylamine (R09999)

Substrates:
* [methyl-Co(III) methylamine-specific corrinoid protein]; CoM

Products:
* methyl-CoM; [Co(I) methylamine-specific corrinoid protein]

Pathways:
* Methane metabolism (map00680)
* Microbial metabolism in diverse environments (map01120)

Comment:
* Contains zinc [2]. The enzyme, which is involved in methanogenesis from mono-, di-, and trimethylamine, catalyses the transfer of a methyl group bound to the cobalt cofactor of several corrinoid proteins (mono-, di-, and trimethylamine-specific corrinoid proteins, cf. EC 2.1.1.248, methylamine---corrinoid protein Co-methyltransferase, EC 2.1.1.249, dimethylamine---corrinoid protein Co-methyltransferase, and EC 2.1.1.250, trimethylamine---corrinoid protein Co-methyltransferase) to CoM, forming the substrate for EC 2.8.4.1, coenzyme-B sulfoethylthiotransferase, the enzyme that catalyses the final step in methanogenesis.

Orthologs:
* [methyl-Co(III) methylamine-specific corrinoid protein]:coenzyme M methyltransferase (mtbA, K14082)

History:
* EC 2.1.1.247 created 2012

References:
* Burke SA and Krzycki JA. Involvement of the "A" isozyme of methyltransferase II and the 29-kilodalton corrinoid protein in methanogenesis from monomethylamine. J Bacteriol 177:4410-6 (1995) PMID:7635826
* LeClerc GM and Grahame DA. Methylcobamide:coenzyme M methyltransferase isozymes from Methanosarcina barkeri. Physicochemical characterization, cloning, sequence analysis, and heterologous gene expression. J Biol Chem 271:18725-31 (1996) PMID:8702528
* Ferguson DJ Jr and Krzycki JA. Reconstitution of trimethylamine-dependent coenzyme M methylation with the trimethylamine corrinoid protein and the isozymes of methyltransferase II from Methanosarcina barkeri. J Bacteriol 179:846-52 (1997) PMID:9006042
* Burke SA et al. Clustered genes encoding the methyltransferases of methanogenesis from monomethylamine. J Bacteriol 180:3432-40 (1998) PMID:9642198
* Ferguson DJ Jr et al. Reconstitution of dimethylamine:coenzyme M methyl transfer with a discrete corrinoid protein and two methyltransferases purified from Methanosarcina barkeri. J Biol Chem 275:29053-60 (2000) PMID:10852929
